# SLC3A2
Organism: Homo sapiens
Protein name: Amino acid transporter heavy chain SLC3A2

Ligands in cell-cell communication lists:
- GPR37 (Prosaposin receptor GPR37): listed by Cellinker (via LIANA)
- L-Glutamine: listed by MEBOCOST; metabolite transporter; PMID 33953707, 30671766
- L-Leucine: listed by MEBOCOST; metabolite transporter; PMID 33953707
- L-Serine: listed by MEBOCOST; metabolite transporter; PMID 33269112